Pathway figure: Loss of Function of WFS1 Causes ER Stress-Mediated Inflammation in Pancreatic Beta-Cells
Paper: Loss of Function of WFS1 Causes ER Stress-Mediated Inflammation in Pancreatic Beta-Cells. Shuntaro Morikawa, et al. Front Endocrinol (Lausanne). 2022;13:849204. PMC8990750, F7

Caption: The vicious cycle of inflammation and ER stress accelerates the progression of diabetes in Wolfram syndrome. Schematic of the relationship between ER stress and sterile inflammation in Wolfram syndrome (WS). Diabetes in WS is caused by terminal ER stress-induced pancreatic β-cell apoptosis. Hyperglycemic conditions of WFS1-deficient pancreatic β-cells enhance terminal ER stress and induce sterile inflammation. Experimental high-glucose condition induces pro-inflammatory cytokine gene transcription via the PERK pathway and enhances TXNIP-mediated IL-1β processing through the PERK and IRE1α pathways. This high-cytokine condition accelerates ER stress-mediated cell death and upregulates the pro-inflammatory cytokine gene expression in WFS1-deficient pancreatic β-cells. Secreted chemokines or the hypervascularized environment in the WS islets may cause cell-nonautonomous pancreatic β-cell inflammation, including M1-macrophage infiltration.
